iYL1228: Glycine, Serine and threonine metabolism
Organism: Klebsiella pneumoniae subsp. pneumoniae MGH 78578
3 reactions and 1 gene.

reaction | equation | compartment | EC | gene rule | PMID
L-cysteine | Hydrogen sulfide + L-Serine ⇌ L-Cysteine + H2O | cytosol | 4.4.1.1, 4.2.1.22 | KPN_03409 | -
Cystathionine beta synthase | L-Homocysteine + L-Serine → L-Cystathionine + H2O | cytosol | 4.2.1.22 | KPN_03409 | -
Aminopropanol dehydrogenase reversible | Aminoacetone + H+ + NADH → 1-Aminopropan-2-ol + NAD+ | cytosol | 2.3.1.37, 1.1.1.75 | - | -